Gene set: ZENTELLA_GA_3H_DN
Species: Arabidopsis thaliana
Database: PlantGSEA
Description: Down-GA-Responsive Genes 3h in the atGenExpress Dataset (Table S2 PubmedID:17933900)

Bioactive gibberellins (GAs) are phytohormones that regulate growth and development throughout the life cycle of plants. DELLA proteins are conserved growth repressors that modulate all aspects of GA responses. These GA-signaling repressors are nuclear localized and likely function as transcriptional regulators. Recent studies demonstrated that GA, upon binding to its receptor, derepresses its signaling pathway by binding directly to DELLA proteins and targeting them for rapid degraDation via the ubiquitin-proteasome pathway. Therefore, eluciDating the signaling events immediately downstream of DELLA is key to our understanding of how GA controls plant development. Two sets of microarray studies followed by quantitative RT-PCR analysis allowed us to identify 14 early GA-responsive genes that are also early DELLA-responsive in Arabidopsis thaliana seedlings. Chromatin immunoprecipitation provided evidence for in vivo association of DELLA with promoters of eight of these putative DELLA target genes. Expression of all 14 genes was downregulated by GA and upregulated by DELLA. Our study reveals that DELLA proteins play two important roles in GA signaling: (1) they help establish GA homeostasis by direct feedback regulation on the expression of GA biosynthetic and GA receptor genes, and (2) they promote the expression of downstream negative components that are putative transcription factors/regulators or ubiquitin E2/E3 enzymes. In addition, one of the putative DELLA targets, XERICO, promotes accumulation of abscisic acid (ABA) that antagonizes GA effects. Therefore, DELLA may restrict GA-promoted processes by modulating both GA and ABA pathways
Authors: Liming Lai and Xijin Ge
Collection: Literature

Genes (111):
ACR3, ACS10, ADR1, AIF1, ASG5, AT1G05710, AT1G13930, AT1G15490, AT1G15670, AT1G23205, AT1G24530, AT1G28100, AT1G28190, AT1G54120, AT1G60590, AT1G61660, AT1G68580, AT2G16750, AT2G28400, AT2G34310, AT2G41890, AT3G02910, AT3G03770, AT3G05180, AT3G13000,
AT3G21670, AT3G21690, AT3G45260, AT3G45900, AT4G01960, AT4G10880, AT4G16447, AT4G36970, AT4G37240, AT4G39140, AT4G40080, AT5G01740, AT5G17760, AT5G19340, AT5G19730, AT5G27930, AT5G28300, AT5G36160, AT5G37740, AT5G40540, AT5G41050, AT5G43180, AT5G43910, AT5G47620, AT5G48800,
AT5G49710, AT5G53420, AT5G56220, AT5G62210, ATPK7, ATSERAT3;1, BAS1, BBX18, BEN1, bHLH093, BT4, CINV2, CRK3, CYCP3;2, CYP711A1, CYP71B28, CYP96A12, DREB26, FAO3, GA20OX2, GA3OX1, GASA5, GID1A, GID1B, HAT22,
HB22, HCD1, HSFB4, IQD22, KNAT4, KUP9, LBD4, LBO1, LHW, LSH3, MEE62, MYB13, NHX2, NLA, OZF2, PLP6, RING, ROPGEF7, RTFL8, SAUR36, SAUR9, SCL3, SLY1, SOL1, TAR2,
TLP1, TRM13, TRM14, UGT72E2, UGT74F2, UGT76C2, UGT76E11, WOX13, WRKY47, WRKY60, XERICO
